Enzyme: astacin
EC 3.4.24.21
Class: Hydrolases > Acting on peptide bonds (peptidases) > Metalloendopeptidases
Also called: Astacus proteinase; crayfish small-molecule proteinase

Reaction:
  Hydrolysis of peptide bonds in substrates containing five or more amino acids, preferentially with Ala in P1', and Pro in P2'

Comment:
  A 22.6 kDa digestive endopeptidase from the cardia of the crayfish Astacus fluviatilis. Type example of peptidase family M12.

Orthologs:
  astacin (K08076)

History:
  EC 3.4.24.21 created 1972 as EC 3.4.99.6, transferred 1992 to EC 3.4.24.21

References:
  Krauhs E et al. A protease from Astacus fluviatilis as an aid in protein sequencing. Anal Biochem 119:153-7 (1982) PMID:7041692
  Titani K et al. Amino acid sequence of a unique protease from the crayfish Astacus fluviatilis. Biochemistry 26:222-6 (1987) PMID:3548817
  Stocker W et al. Astacus protease, a zinc metalloenzyme. Biochemistry 27:5026-5032 (1988)
  Stocker W et al. Fluorescent oligopeptide substrates for kinetic characterization of the specificity of Astacus protease. Biochemistry 29:10418-25 (1990) PMID:2261483
